# 6-(Dibromomethylene)-17beta-hydroxyandrost-4-en-3-one
KEGG compound C15352
Also called: 6-(Dibromomethylene)testosterone

[Properties]
  Formula: C20H26Br2O2
  Exact mass: 456.0300
  Mol weight: 458.23

[Cross-references]
  PubChem: 17396349
  ChEBI: 79854
  NIKKAJI: J2.794.011K
